Data on one enzyme class from the literature (BRENDA) (part 2 of 2)
Reaction: geranylgeranyl diphosphate = (+)-copalyl diphosphate

Application:
- synthesis (the development of yeast strains carrying the engineered Erg20p, which support efficient isoprenoid production, e.g. by abietadiene synthase, and can be used as a dedicated chassis for diterpene production or biosynthetic pathway elucidation. The design developed can be applied to the production of any GGPP-derived isoprenoid and is compatible with other yeast terpene production platforms, method overview); Picea abies [Ignea 2015]

Enzyme: EC 5.5.1.12: copalyl diphosphate synthase.
Names used:
- cf. EC 4.2.3.32; Picea abies [Ignea 2015]
- cf. EC 4.2.3.44; Picea abies [Gnanasekaran 2015]
- (+)-copalyl diphosphate synthase; Marrubium vulgare [Zerbe 2014]
- (+)-CPS; Marrubium vulgare [Zerbe 2014]
- abietadiene synthase; Picea abies [Ignea 2015]
- abietadiene synthase (class II synthase); Abies grandis [Zhou 2009]
- AGAS; Abies grandis [Zhou 2009]
- BDTC; Selaginella moellendorffii [Sugai 2011]
- bifunctional diterpene cyclase; Selaginella moellendorffii [Sugai 2011]
- bifunctional LAS-type diTPS; Pinus banksiana, Pinus contorta [Hall 2013]
- class II diterpene synthase; Pinus banksiana, Pinus contorta [Hall 2013]
- class II diTPS; Pinus banksiana, Pinus contorta [Hall 2013]
- CPP synthase; Salvia miltiorrhiza [Schulte 2018]
- CPS; Salvia miltiorrhiza [Li 2015]
- CPS1; Salvia rosmarinus, Salvia miltiorrhiza f. alba [Brueckner 2014, Cui 2015]
- CPS2; Salvia miltiorrhiza f. alba [Cui 2015]
- CPS3; Marrubium vulgare [Zerbe 2014]
- diTPS-ISO; Picea abies [Gnanasekaran 2015]
- ISO; Pinus banksiana, Pinus contorta [Hall 2013]
- isopimaradiene synthase-type diTPS; Pinus banksiana, Pinus contorta [Hall 2013]
- LAS; Pinus banksiana, Pinus contorta [Hall 2013]
- LAS1; Pinus banksiana [Hall 2013]
- levopimaradiene/abietadiene synthase-type diTPS; Pinus banksiana, Pinus contorta [Hall 2013]
- MvCPS3; Marrubium vulgare [Zerbe 2014]
- PaLAS; Picea abies [Ignea 2015]
- RoCPS1; Salvia rosmarinus [Brueckner 2014]
- SmCPS; Salvia miltiorrhiza [Schulte 2018]
- SmCPS1; Salvia miltiorrhiza f. alba [Cui 2015]
- SmCPS2; Salvia miltiorrhiza f. alba [Cui 2015]
- TPS-LAS; Picea abies [Ignea 2015]
- TPS2; Abies balsamea [Zerbe 2012]

References:
[Zhou 2009] Zhou, K.; Peters, R.J. Investigating the conservation pattern of a putative second terpene synthase divalent metal binding motif in plants (2009), Phytochemistry, 70, 366-369.
[Sugai 2011] Sugai, Y.; Ueno, Y.; Hayashi, K.; Oogami, S.; Toyomasu, T.; Matsumoto, S.; Natsume, M.; Nozaki, H.; Kawaide, H. Enzymatic (13)C labeling and multidimensional NMR analysis of miltiradiene synthesized by bifunctional diterpene cyclase in Selaginella moellendorffii (2011), J. Biol. Chem., 286, 42840-42847.
[Zerbe 2012] Zerbe, P.; Chiang, A.; Yuen, M.; Hamberger, B.; Hamberger, B.; Draper, J.A.; Britton, R.; Bohlmann, J. Bifunctional cis-abienol synthase from Abies balsamea discovered by transcriptome sequencing and its implications for diterpenoid fragrance production (2012), J. Biol. Chem., 287, 12121-12131.
[Hall 2013] Hall, D.; Zerbe, P.; Jancsik, S.; Quesada, A.; Dullat, H.; Madilao, L.; Yuen, M.; Bohlmann, J. Evolution of conifer diterpene synthases: diterpene resin acid biosynthesis in lodgepole pine and jack pine involves monofunctional and bifunctional diterpene synthases (2013), Plant Physiol., 161, 600-616.
[Brueckner 2014] Brueckner, K.; Bozic, D.; Manzano, D.; Papaefthimiou, D.; Pateraki, I.; Scheler, U.; Ferrer, A.; de Vos, R.C.; Kanellis, A.K.; Tissier, A. Characterization of two genes for the biosynthesis of abietane-type diterpenes in rosemary (Rosmarinus officinalis) glandular trichomes (2014), Phytochemistry, 101, 52-64 .
[Zerbe 2014] Zerbe, P.; Chiang, A.; Dullat, H.; ONeil-Johnson, M.; Starks, C.; Hamberger, B.; Bohlmann, J. Diterpene synthases of the biosynthetic system of medicinally active diterpenoids in Marrubium vulgare (2014), Plant J., 79, 914-927 .
[Cui 2015] Cui, G.; Duan, L.; Jin, B.; Qian, J.; Xue, Z.; Shen, G.; Snyder, J.H.; Song, J.; Chen, S.; Huang, L.; Peters, R.J.; Qi, X. Functional divergence of diterpene syntheses in the medicinal plant Salvia miltiorrhiza (2015), Plant Physiol., 169, 1607-1618 .
[Schulte 2018] Schulte, S.; Potter, K.C.; Lemke, C.; Peters, R.J. Catalytic bases and stereocontrol in Lamiaceae class II diterpene cyclases (2018), Biochemistry, 57, 3473-3479 .
[Li 2015] Li, Q.; Di, P.; Lu, W.; Zhang, L.; Chen, W. Bioinformatics analysis of copalyl diphosphate synthase in Salviae Miltiorrhizae Radix et Rhizoma (2015), Chin. Tradit. Herbal Drugs, 46, 887-894 .
[Gnanasekaran 2015] Gnanasekaran, T.; Vavitsas, K.; Andersen-Ranberg, J.; Nielsen, A.Z.; Olsen, C.E.; Hamberger, B.; Jensen, P.E. Heterologous expression of the isopimaric acid pathway in Nicotiana benthamiana and the effect of N-terminal modifications of the involved cytochrome P450 enzyme (2015), J. Biol. Eng., 9, 24 .
[Ignea 2015] Ignea, C.; Trikka, F.; Nikolaidis, A.; Georgantea, P.; Ioannou, E.; Loupassaki, S.; Kefalas, P.; Kanellis, A.; Roussis, V.; Makris, A.; Kampranis, S. Efficient diterpene production in yeast by engineering Erg20p into a geranylgeranyl diphosphate synthase (2015), Metab. Eng., 27, 65-75 .